UDP-N-acetyl-alpha-D-glucosamine biosynthesis in Saccharophagus degradans (strain 2-40 / ATCC 43961 / DSM 17024)

Class: Nucleotide-sugar biosynthesis

Sub-pathway: N-acetyl-alpha-D-glucosamine 1-phosphate from alpha-D-glucosamine 6-phosphate (route II)
Step 2 of 2: Bifunctional protein GlmU, gene glmU (Sde_3959), UniProt Q21DL5, EC 2.7.7.23, 2.3.1.157
  alpha-D-glucosamine 1-phosphate + acetyl-CoA = N-acetyl-alpha-D-glucosamine 1-phosphate + CoA + H(+) [RHEA:13725]
  N-acetyl-alpha-D-glucosamine 1-phosphate + UTP + H(+) = UDP-N-acetyl-alpha-D-glucosamine + diphosphate [RHEA:13509]
  Cofactors: Mg(2+)
  Location: Cytoplasm
  Function: Catalyzes the last two sequential reactions in the de novo biosynthetic pathway for UDP-N-acetylglucosamine (UDP-GlcNAc). The C-terminal domain catalyzes the transfer of acetyl group from acetyl coenzyme A to glucosamine-1-phosphate (GlcN-1-P) to produce N-acetylglucosamine-1-phosphate (GlcNAc-1-P), which is converted into UDP-GlcNAc by the transfer of uridine 5-monophosphate (from uridine 5-triphosphate), a reaction catalyzed by the N-terminal domain.
  Evidence for the pathway: by sequence model

Sub-pathway: UDP-N-acetyl-alpha-D-glucosamine from N-acetyl-alpha-D-glucosamine 1-phosphate
Step 1 of 1: Bifunctional protein GlmU, gene glmU (Sde_3959), UniProt Q21DL5, EC 2.7.7.23, 2.3.1.157
  alpha-D-glucosamine 1-phosphate + acetyl-CoA = N-acetyl-alpha-D-glucosamine 1-phosphate + CoA + H(+) [RHEA:13725]
  N-acetyl-alpha-D-glucosamine 1-phosphate + UTP + H(+) = UDP-N-acetyl-alpha-D-glucosamine + diphosphate [RHEA:13509]
  Cofactors: Mg(2+)
  Location: Cytoplasm
  Evidence for the pathway: by sequence model
